Organism: Chromobacterium violaceum (strain ATCC 12472 / DSM 30191 / JCM 1249 / CCUG 213 / NBRC 12614 / NCIMB 9131 / NCTC 9757 / MK)

Member: Anhydro-N-acetylmuramic acid kinase, gene anmK (CV_2478), UniProt Q7NV67, EC 2.7.1.170
  1,6-anhydro-N-acetyl-beta-muramate + ATP + H2O = N-acetyl-D-muramate 6-phosphate + ADP + H(+) [RHEA:24952]
  Evidence for the pathway: by sequence model

Pathway: 1,6-anhydro-N-acetylmuramate degradation (amino-sugar metabolism) in Chromobacterium violaceum (strain ATCC 12472 / DSM 30191 / JCM 1249 / CCUG 213 / NBRC 12614 / NCIMB 9131 / NCTC 9757 / MK).
